Terb1 (MGI:MGI:2443187)
GO-CAM causal activity model. Organism: Mus musculus.
Gene products: Terb1, Terb2

Activities:
1. protein binding, enabled by Terb1 [physical interaction: PMID 30718482]
   input: Terb2 [PMID 30718482]

2. activity of Terb1 [genetic interaction: PMID 30718482]
   is causally upstream of or within homologous chromosome pairing at meiosis [genetic interaction: PMID 30718482]

3. activity of Terb1 [genetic interaction: PMID 30718482]
   is causally upstream of or within meiotic attachment of telomere to nuclear envelope [genetic interaction: PMID 30718482]

4. activity of Terb1 [genetic interaction: PMID 30718482]
   is causally upstream of or within double-strand break repair involved in meiotic recombination [genetic interaction: PMID 30718482]
Other statements:
- Terb1 (located in chromosome, telomeric region (part of spermatocyte; existence starts and ends during pachytene)) [direct assay: PMID 28031483]
- Terb1 (located in nuclear envelope (part of spermatocyte; existence starts and ends during pachytene)) [direct assay: PMID 28031483]
- Terb1 (located in nuclear envelope) [direct assay: PMID 30718482]